proline degradation III

Organism: Mus musculus
Source: MouseCyc (gene list; steps from MetaCyc)

Genes (3): Aldh4a1, Prodh2, Prodh

Identifier: PROLINE-DEG2-PWY
